Organism: Frankia casuarinae (strain DSM 45818 / CECT 9043 / HFP020203 / CcI3)

Member: Phosphomethylpyrimidine synthase, gene thiC (Francci3_0383), UniProt Q2JG22, EC 4.1.99.17
  5-amino-1-(5-phospho-beta-D-ribosyl)imidazole + S-adenosyl-L-methionine = 4-amino-2-methyl-5-(phosphooxymethyl)pyrimidine + CO + 5'-deoxyadenosine + formate + L-methionine + 3 H(+) [RHEA:24840]
  Cofactors: [4Fe-4S] cluster
  Function: Catalyzes the synthesis of the hydroxymethylpyrimidine phosphate (HMP-P) moiety of thiamine from aminoimidazole ribotide (AIR) in a radical S-adenosyl-L-methionine (SAM)-dependent reaction.
  Evidence for the pathway: by sequence model
Member: Thiazole synthase, gene thiG (Francci3_3076), UniProt Q2J8F9, EC 2.8.1.10
  [ThiS sulfur-carrier protein]-C-terminal-Gly-aminoethanethioate + 2-iminoacetate + 1-deoxy-D-xylulose 5-phosphate = [ThiS sulfur-carrier protein]-C-terminal Gly-Gly + 2-[(2R,5Z)-2-carboxy-4-methylthiazol-5(2H)-ylidene]ethyl phosphate + 2 H2O + H(+) [RHEA:26297]
  Location: Cytoplasm
  Evidence for the pathway: by sequence model

Pathway: thiamine diphosphate biosynthesis (cofactor biosynthesis) in Frankia casuarinae (strain DSM 45818 / CECT 9043 / HFP020203 / CcI3).
